Type: synthetic organic

Targets:
1. α1A-adrenoceptor [ADRA1A] (antagonist; pKi 8.6; human; PMID 32608144)
2. α1B-adrenoceptor [ADRA1B] (antagonist; pKd 8.0; human; PMID 32608144)
3. α1D-adrenoceptor [ADRA1D] (antagonist; pKd 9.5; human; PMID 7651358)

Ligand: HEAT (BE2254)